MNXR133683: acetylcholinesterase

Reaction: S-Propyl thioacetate (MNXM130430) + H2O (WATER) = H(+) (MNXM1) + acetate (MNXM26) + propane-1-thiol (MNXM78186)
Mass and charge balanced.
Compounds:
- S-Propyl thioacetate (MNXM130430; chebi:173442), C5H10OS, charge 0, SMILES CCCSC(C)=O
- H2O (WATER; mnx:WATER), H2O, charge 0, SMILES [H]O[H]
- H(+) (MNXM1; mnx:PROTON), H, charge 1, SMILES [H+]
- acetate (MNXM26; chebi:30089), C2H3O2, charge -1, SMILES CC(=O)[O-]
- propane-1-thiol (MNXM78186; chebi:8473), C3H8S, charge 0, SMILES CCCS
EC numbers: 3.1.1.7 (acetylcholinesterase)

The same reaction in each source database:
- SABIO-RK 8101: H2O + S-Propyl thioacetate = Acetate + Propane-1-thiol
